Organism: Aspergillus niger ATCC 1015
Core enzymes: T3PKS

Genes, in cluster order
- An-csyA (ASPNIDRAFT_175936; EHA18642.1): type III polyketide synthase An-CsyA

References: PMID 27060547, doi:10.1016/j.bbrc.2016.04.023

The cluster makes alkyl pyrones, resorcylic acids, and resorcinols (FunBGCs FBGC00503).